Organisms with evidence: Staphylococcus aureus, Bacillus subtilis subsp. subtilis str. 168, Bacillus spizizenii str. W23, Streptococcus pneumoniae, Streptomyces sp. XZQH13, Escherichia coli str. K-12 substr. MG1655, Escherichia coli
Source: MetaCyc
The source copy stores no step order; order and directions below are inferred from shared metabolites.

Reaction steps:
1. sn-glycerol 3-phosphate + CTP + H+ => CDP-glycerol + diphosphate (EC 2.7.7.39)
   enzyme: glycerol-3-phosphate cytidylyltransferase [Staphylococcus aureus], encoded by tarD (Q57197)
   enzyme: glycerol-3-phosphate cytidylyltransferase, gene not recorded
   enzyme: glycerol-3-phosphate cytidylyltransferase [Bacillus subtilis], encoded by tagD (BSU35740); activated by Co2+ (allosteric), Mg2+ (allosteric), Fe2+ (allosteric), Mn2+ (allosteric); inhibited by Cd2+, Zn2+, Cu2+, Sn2+, Hg2+; located in cytosol
   enzyme: glycerol-3-phosphate cytidylyltransferase [Bacillus subtilis], encoded by tarD
2. ManNAc-GlcNAc-PP-undecaprenol + CDP-glycerol => H+ + Gro-P-ManNAc-GlcNAc-PP-undecaprenol + CMP (EC 2.7.8.44)
   enzyme: teichoic acid glycerol-phosphate primase [Bacillus subtilis], encoded by tagB (BSU35760); located in plasma membrane (sensu Gram-positive Bacteria)
   enzyme: teichoic acid glycerol-phosphate primase [Bacillus subtilis], encoded by tarB (BSUW23_17560)
   enzyme: teichoic acid glycerol-phosphate primase [Staphylococcus aureus], encoded by tarB (SAOUHSC_00643)
   follows step 13
3. CDP-ribitol + Gro-P-ManNAc-GlcNAc-PP-undecaprenol => CMP + Rib-ol-P-Gro-P-ManNAc-GlcNAc-PP-undecaprenol + H+ (EC 2.7.8.46)
   enzyme: teichoic acid ribitol-phosphate primase [Bacillus subtilis], encoded by tarK (BSUW23_17575)
4. CDP-ribitol + Rib-ol-P-Gro-P-ManNAc-GlcNAc-PP-undecaprenol => CMP + (Rib-ol-P)n-Rib-ol-P-Gro-P-ManNAc-GlcNAc-PP-undecaprenol + H+ (EC 2.7.8.47)
   enzyme: teichoic acid poly(ribitol phosphate) polymerase [Bacillus subtilis], encoded by tarL (BSUW23_17580)
5. UDP-α-D-glucose + (Rib-ol-P)n-Rib-ol-P-Gro-P-ManNAc-GlcNAc-PP-undecaprenol => (2-Glc-Rib-ol)n-Rib-ol-P-Gro-P-ManNAc-GlcNAc-PP-undecaprenol + UDP + H+ (EC 2.4.1.53)
   enzyme: (poly)ribitol-phosphate teichoic acid β-D-glucosyltransferase [Bacillus subtilis], encoded by tarQ (BSUW23_17465)
6. (2-Glc-Rib-ol)n-Rib-ol-P-Gro-P-ManNAc-GlcNAc-PP-undecaprenol + ATP + H2O => (2-Glc-Rib-ol)n-Rib-ol-P-Gro-P-ManNAc-GlcNAc-PP-undecaprenol [out] + ADP + phosphate + H+ (EC 7.5.2.4)
   enzyme: teichoic acid transporter, gene not recorded
7. ATP + D-alanine + a holo [D-alanyl carrier protein] => a D-alanyl-[D-alanyl carrier protein] + AMP + diphosphate (EC 6.2.1.54)
   enzyme: D-alanine--[D-alanyl carrier protein] ligase [Streptococcus pneumoniae], encoded by dltA (spr1982)
   enzyme: D-alanine--[D-alanyl carrier protein] ligase [Staphylococcus aureus], encoded by dltA (SAOUHSC_00869)
   enzyme: D-alanine--[D-alanyl carrier protein] ligase [Streptomyces sp. XZQH13], encoded by astC (A0A023J9T3)
   enzyme: D-alanine--[D-alanyl carrier protein] ligase [Bacillus subtilis], encoded by dltA (BSU38500); located in cytosol
   enzyme: D-alanine--[D-alanine carrier protein] ligase [Bacillus subtilis], encoded by dltA (E0TWR6)
   follows step 8
8. a D-alanyl-[D-alanyl carrier protein] + an L-1-phosphatidyl-sn-glycerol [out] => 2-O-D-alanyl-1-O-phosphatidylglycerol [out] + a holo [D-alanyl carrier protein] (EC 2.3.2.M5)
   enzyme: D-alanine carrier protein:PG D-alanyltransferase [Bacillus subtilis], encoded by dltD (E0TWR9), dltD (BSU38530)
   enzyme: D-alanine carrier protein:PG D-alanyltransferase [Streptococcus pneumoniae], encoded by dltD (Q8DN13)
   enzyme: D-alanine carrier protein:PG D-alanyltransferase [Staphylococcus aureus], encoded by dltD (SAOUHSC_00872)
   follows step 9
9. 2-O-D-alanyl-1-O-phosphatidylglycerol + (2-Glc-Rib-ol)n-Rib-ol-P-Gro-P-ManNAc-GlcNAc-PP-undecaprenol => an L-1-phosphatidyl-sn-glycerol + polyisoprenyl-wall teichoic acid (B. subtilis W23) (EC 2.3.1.M32)
   enzyme: PG:teichoic acid D-alanyltransferase [Bacillus subtilis], encoded by dltB (E0TWR7)
   follows step 5, 6
10. polyisoprenyl-wall teichoic acid (B. subtilis W23) + ditrans,octacis-undecaprenyldiphospho-[(N-acetyl-β-D-glucosaminyl)-(1,4)-]-N-acetyl-α-D-muramoyl-L-alanyl-γ-D-glutamyl-meso-2,6-diaminopimeloyl-D-alanyl-D-alanine + H2O => a peptidoglycan-wall teichoic acid complex (B. subtilis W23) + di-trans,octa-cis-undecaprenyl phosphate + di-trans,octa-cis-undecaprenyl diphosphate + 2 H+ (EC 2.7.8.M1)
   enzyme: polyisoprenyl-teichoic acid--peptidoglycan teichoic acid transferase [Bacillus subtilis], encoded by tarU (E0U4W1), tarV (E0U4B3), tarT
   enzyme: polyisoprenyl-teichoic acid--peptidoglycan teichoic acid transferase, gene not recorded (protein polyisoprenyl-teichoic acid--peptidoglycan teichoic acid transferase TarT)
11. UDP-N-acetyl-α-D-glucosamine + di-trans,octa-cis-undecaprenyl phosphate => N-acetyl-α-D-glucosaminyldiphospho-ditrans,octacis-undecaprenol + UMP (EC 2.7.8.33)
   enzyme: UDP-N-acetylglucosamine—undecaprenyl-phosphate N-acetylglucosaminephosphotransferase [Bacillus subtilis], encoded by tagO (BSU35530); inhibited by a tunicamycin; located in plasma membrane (sensu Gram-positive Bacteria)
   enzyme: UDP-N-acetylglucosamine—undecaprenyl-phosphate N-acetylglucosaminephosphotransferase [Escherichia coli], encoded by rfe (b3784); cofactors: Mg2+; activated by CHAPS; inhibited by a tunicamycin; located in inner membrane (sensu Gram-negative Bacteria), cell wall (sensu Gram-negative Bacteria)
   enzyme: UDP-N-acetylglucosamine—undecaprenyl-phosphate N-acetylglucosaminephosphotransferase [Staphylococcus aureus], encoded by tarO (X5EH87); inhibited by a tunicamycin
   enzyme: undecaprenyl-phosphate N-acetylglucosaminyl 1-phosphate transferase [Bacillus subtilis], encoded by tarO (Q3V4K4); inhibited by a tunicamycin
   enzyme: UDP-N-acetylglucosamine—undecaprenyl-phosphate N-acetylglucosaminephosphotransferase, gene not recorded
   enzyme: UDP-N-acetylglucosamine-undecaprenyl-phosphate N-acetylglucosaminephosphotransferase [Escherichia coli], encoded by wecA
12. UDP-N-acetyl-α-D-glucosamine <=> UDP-N-acetyl-α-D-mannosamine (EC 5.1.3.14)
   enzyme: UDP-N-acetylglucosamine 2-epimerase [Bacillus subtilis], encoded by mnaA (B7ZDM2)
   enzyme: UDP-N-acetyl glucosamine 2-epimerase [Staphylococcus aureus], encoded by mnaA (Q9REV4); inhibited by a tunicamycin
   enzyme: UDP-N-acetylglucosamine 2-epimerase [Escherichia coli], encoded by wecB (b3786); activated by UDP-N-acetyl-α-D-glucosamine; located in cytosol
   enzyme: UDP-N-acetylglucosamine 2-epimerase [Bacillus subtilis], encoded by mnaA (BSU35660); located in cytosol
13. UDP-N-acetyl-α-D-mannosamine + N-acetyl-α-D-glucosaminyldiphospho-ditrans,octacis-undecaprenol => ManNAc-GlcNAc-PP-undecaprenol + UDP + H+ (EC 2.4.1.187)
   enzyme: N-acetylglucosaminyldiphosphoundecaprenol N-acetyl-β-D-mannosaminyltransferase [Staphylococcus aureus], encoded by tarA (SAOUHSC_00640)
   enzyme: UDP-N-acetylmannosamine transferase [Bacillus subtilis], encoded by tagA (BSU35750); located in cell wall (sensu Gram-positive Bacteria), extracellular space
   enzyme: N-acetylglucosaminyldiphosphoundecaprenol N-acetyl-β-D-mannosaminyltransferase [Bacillus subtilis], encoded by tarA (BSUW23_17555)
   follows step 11

Genes (22): tarD, tagD, tagB, tarB, tarK, tarL, tarQ, dltA, astC, dltD, dltB, tarU, tarV, tarT, tagO, rfe, tarO, wecA, mnaA, wecB, tarA, tagA

This is the pathway poly(ribitol phosphate) wall teichoic acid biosynthesis I (B. subtilis)

Identifier: PWY-7815
Synonyms: ribitol teichoic acid biosynthesis
Pathway class: Teichoic Acid Biosynthesis
Expected taxonomic range: Bacillota
Key reactions: teichoic acid ribitol-phosphate primase
